Organism: Eubacterium eligens ATCC 27750
Source: RegPrecise 3
Regulator type: Transcription factor
Regulation mode: repressor
Size: 2 genes in 2 operons
Method: comparative genomics reconstruction; positions are relative to the first gene's start codon

Regulated operons:
- bioB. Site: ATGTCAAC-(15)-GTTGACAT at -14 (score 8.5). Genes: bioB (EUBELI_20420): Biotin synthase (EC 2.8.1.6).
- bioY. Site: ATGTCAAC-(15)-GTTGACAA at -95 (score 8.8). Genes: bioY (EUBELI_01172): Substrate-specific component BioY of biotin ECF transporter.

Regulon: BirA regulon
Biological process: Biotin biosynthesis
Effector: Biotin
Regulator family: BirA
Regulator locus tag: EUBELI_01675
Regulog: BirA - Clostridia-3
